Reaction: L-aspartate + O2 + H2O = oxaloacetate + NH4(+) + H2O2
Mass and charge balanced.
Compounds:
- L-aspartate (MNXM1364497; chebi:29991), C4H6NO4, charge -1, SMILES [NH3+][C@@H](CC(=O)[O-])C(=O)[O-]
- O2 (MNXM735438; chebi:15379), O2, charge 0, SMILES O=O
- H2O (WATER; mnx:WATER), H2O, charge 0, SMILES [H]O[H]
- oxaloacetate (MNXM46; chebi:16452), C4H2O5, charge -2, SMILES O=C([O-])CC(=O)C(=O)[O-]
- NH4(+) (MNXM729302; chebi:28938), H4N, charge 1, SMILES [H][N+]([H])([H])[H]
- H2O2 (MNXM732620; chebi:16240), H2O2, charge 0, SMILES [H]OO[H]

The same reaction in each source database:
- BiGG: Hydrogen peroxide + Ammonium + Oxaloacetate = L-Aspartate + H2O H2O + O2 O2
- BiGG: H+ + Hydrogen peroxide + Oxaloacetate + Ammonia = L-Aspartate + H2O H2O + O2 O2
- KEGG: L-Aspartate + H2O + Oxygen <=> Oxaloacetate + Ammonia + Hydrogen peroxide
- Rhea: L-aspartate + O2 + H2O = oxaloacetate + H2O2 + NH4(+)
- SABIO-RK: H2O + L-Aspartate + O2 = NH3 + H2O2 + Oxaloacetate
- ModelSEED: H2O + O2 + L-Aspartate = NH3 + H2O2 + Oxaloacetate
- VMH: O2 + Water + L-aspartate => Hydrogen peroxide + Ammonium + Oxaloacetate

Names: L-aspartate oxidase; L-aspartate oxidase (deaminating; oxaloacetate); L-aspartate oxidase, mitochondria; L-aspartic acid:oxygen oxidoreductase (deaminating); L-Aspartic acid:oxygen oxidoreductase (deaminating); R00357; l-aspartate oxidase (producing oxaloacetate); ASPO1; L-ASPARTATE-OXIDASE-RXN; reac_465; rxn428_p; R_ASPOm; D-aspartate oxidase; L-amino-acid oxidase; D-amino-acid oxidase
EC numbers: 1.4.3.1 (D-aspartate oxidase); 1.4.3.16 (L-aspartate oxidase); 1.4.3.2 (L-amino-acid oxidase); 1.4.3.3 (D-amino-acid oxidase)
Source identifiers: BiGG ASPO1, BiGG ASPO5_2, BiGG ASPOm, KEGG R00357, Rhea 19025, SABIO-RK 827, ModelSEED rxn00262, ModelSEED rxn30304, ModelSEED rxn30722, ModelSEED rxn32053, ModelSEED rxn34557, VMH ASPO1
MetaNetX MNXR154806
